Equation: apigenin + UDP-alpha-D-glucose = apigenin 7-O-beta-D-glucoside + UDP + H(+)
Participants:
- apigenin [apigenin-7-olate]: CHEBI:58470; formula C15H9O5, charge -1; SMILES O=c1cc(-c2ccc(O)cc2)oc2cc([O-])cc(O)c12
- UDP-alpha-D-glucose [UDP-α-D-glucose(2−)]: CHEBI:58885; formula C15H22N2O17P2, charge -2; SMILES O=c1ccn([C@@H]2O[C@H](COP(=O)([O-])OP(=O)([O-])O[C@H]3O[C@H](CO)[C@@H](O)[C@H](O)[C@H]3O)[C@@H](O)[C@H]2O)c(=O)[nH]1
- apigenin 7-O-beta-D-glucoside [apigenin 7-O-β-D-glucoside(1−)]: CHEBI:77722; formula C21H19O10, charge -1; SMILES O=c1cc(-c2ccc(O)cc2)oc2cc(O[C@@H]3O[C@H](CO)[C@@H](O)[C@H](O)[C@H]3O)cc([O-])c12
- UDP [UDP(3−)]: CHEBI:58223; formula C9H11N2O12P2, charge -3; SMILES O=c1ccn([C@@H]2O[C@H](COP(=O)([O-])OP(=O)([O-])[O-])[C@@H](O)[C@H]2O)c(=O)[nH]1
- H(+) [hydron]: CHEBI:15378; formula H, charge 1; SMILES [H+]
Reaction SMILES (left to right): O=C1C=C(C2=CC=C(O)C=C2)OC2=C1C(O)=CC([O-])=C2.O=C1C=CN([C@@H]2O[C@H](COP(=O)([O-])OP(=O)([O-])O[C@H]3O[C@H](CO)[C@@H](O)[C@H](O)[C@H]3O)[C@@H](O)[C@H]2O)C(=O)N1>>O=C1C=C(C2=CC=C(O)C=C2)OC2=C1C([O-])=CC(O[C@@H]1O[C@H](CO)[C@@H](O)[C@H](O)[C@H]1O)=C2.O=C1C=CN([C@@H]2O[C@H](COP(=O)([O-])OP(=O)([O-])[O-])[C@@H](O)[C@H]2O)C(=O)N1.[H+]
Status: approved, chemically balanced.

Enzymes curated in Swiss-Prot (2 proteins, 1 organisms):
- Punica granatum (Pomegranate): UGT84A24 (A0A193AU77; experimental; PMID:27227328); UGT84A23 (A0A193AUF6; experimental; PMID:27227328)

Literature: PMID:5058406

Enzyme classification: EC 2.4.1.81, flavone 7-O-beta-glucosyltransferase
Cross-references: MetaCyc RXN-5021; KEGG R03574
Rhea entry RHEA:59760.
